CIK1 (SGD:S000004811)
GO-CAM causal activity model. Organism: Saccharomyces cerevisiae S288C.

Annotated activities:
- CIK1 has microtubule motor activity [PMID 10087265]
- CIK1 acts in meiotic cell cycle [PMID 11729143]
- CIK1 acts in regulation of mitotic spindle organization [PMID 25313961]
- CIK1 acts in nuclear migration involved in conjugation with cellular fusion [PMID 19386762]
- CIK1 acts in karyogamy involved in conjugation with cellular fusion [PMID 1644287]
Other statements:
- CIK1 (contributes to minus-end-directed microtubule motor activity) [PMID 16107877]
- CIK1 (located in nucleus) [PMID 26928762]
- CIK1 (located in spindle pole body) [PMID 11729143]
- CIK1 (located in spindle) [PMID 11729143]
- CIK1 (part of kinesin complex) [PMID 10087265]